Class Ia antiarrhythmic agent
KEGG drug group DG01649

Class
Cardiovascular agent
DG01653  Antiarrhythmics
DG01652  Class I antiarrhythmic agent

Members
Quinidine
D08458  Quinidine (BAN)
D00642  Quinidine gluconate (USP)  <US>
D00643  Quinidine polygalacturonate
D02272  Quinidine sulfate (USP); Quinidine sulfate hydrate (JP18)  <JP/US>
D08459  Quinidine phenylethylbarbiturate
Procainamide
D08421  Procainamide (INN)
D00477  Procainamide hydrochloride (JP18/USP)  <JP/US>
Disopyramide
D00303  Disopyramide (JP18/USAN/INN)  <JP>
D00637  Disopyramide phosphate (JAN/USP)  <JP/US>
Sparteine
D01041  Sparteine (INN)
D02239  Sparteine sulfate (JAN/USAN)
D00199  Ajmaline (JP18)
D04774  Lorajmine hydrochloride (USAN)
Hydroquinidine
D08048  Hydroquinidine (DCF)
D08049  Hydroquinidine hydrochloride
Cibenzoline
D03492  Cifenline (USAN); Cibenzoline (INN)
D01455  Cifenline succinate (USAN); Cibenzoline succinate (JP18)  <JP>
Pirmenol
D08394  Pirmenol (INN)
D01785  Pirmenol hydrochloride hydrate (JAN)  <JP>
D06517  Pirmenol hydrochloride (USAN)

Comment
ATC code: C01BA
